MNXR159020: Beta-ketoacyl CoA thiolase (10:1 3-oxo-(6Z))

Reaction: 3-oxo-(6Z)-decenoyl-CoA + CoA = (4Z)-octenoyl-CoA + acetyl-CoA
Not balanced or not checked.
Compounds:
- 3-oxo-(6Z)-decenoyl-CoA (MNXM1091864; biggM:3odc6coa)
- CoA (MNXM727276; chebi:57287), C21H32N7O16P3S, charge -4, SMILES CC(C)(COP(=O)([O-])OP(=O)([O-])OC[C@H]1O[C@@H](N2C=NC3=C2N=CN=C3N)[C@H](O)[C@@H]1OP(=O)([O-])[O-])[C@@H](O)C(=O)NCCC(=O)NCCS
- (4Z)-octenoyl-CoA (MNXM1093466; biggM:oc4coa)
- acetyl-CoA (MNXM1104266; chebi:57288), C23H34N7O17P3S, charge -4, SMILES CC(=O)SCCNC(=O)CCNC(=O)[C@H](O)C(C)(C)COP(=O)([O-])OP(=O)([O-])OC[C@H]1O[C@@H](N2C=NC3=C2N=CN=C3N)[C@H](O)[C@@H]1OP(=O)([O-])[O-]

The same reaction in each source database:
- BiGG KAT101_3OXO6Z_m (Beta-ketoacyl CoA thiolase (10:1 3-oxo-(6Z))): Acetyl-CoA + (4Z)-octenoyl-CoA = Coenzyme A + 3-oxo-(6Z)-decenoyl-CoA
